# 4-Amino-4-deoxy-L-arabinose
KEGG compound C20931
Also called: L-Ara4N

[Properties]
- Formula: C5H11NO4
- Exact mass: 149.0688
- Mol weight: 149.15

[Pathways]
- Cationic antimicrobial peptide (CAMP) resistance (map01503)

[Classification]
- Nucleotide sugars [br08020.html] > Monosaccharides vs nucleotides

[Cross-references]
- PubChem: 254741394
